DRNL regulon
Arabidopsis thaliana, ATRM (Arabidopsis Transcriptional Regulatory Map)

Regulator gene: AT1G24590, DORNROSCHEN-like protein

Activated targets (1):
- CUC1 (AT3G15170), NAC (No Apical Meristem) domain transcriptional regulator superfamily protein: PMID 18665917, 17056621
